Kinetic measurements of one enzymatic reaction
Homo sapiens: acid phosphatase (EC 3.1.3.2), ACP5 (P13686). Source: Purification and characterization of a tartrate-resistant acid phosphatase from human osteoclastomas (PMID 2775236).
  forward direction; tissue osteoclastoma cell; rate law Michaelis-Menten; pH 5.7, 25 °C; kcat/Km(4-Methylumbelliferyl phosphate) 424 M^-1 s^-1, concentration(4-Methylumbelliferyl phosphate) 0.00025 to 0.004 M, kcat 121 s^-1, Km(4-Methylumbelliferyl phosphate) 0.000284 M, concentration(unknown compound) 0.00025 to 0.004 M
  forward direction; tissue osteoclastoma cell; inhibited by Molybdate; rate law Competitive inhibition; pH 5.7, 25 °C; kcat/Km(4-Methylumbelliferyl phosphate) 424 M^-1 s^-1, Ki(Molybdate) 1.8e-07 M, kcat 121 s^-1, Km(4-Methylumbelliferyl phosphate) 0.000284 M, concentration(4-Methylumbelliferyl phosphate) 0.00025 to 0.002 M, concentration(Molybdate) 2.5e-07 to 1e-06 M, concentration(unknown compound) 0.00025 to 0.004 M
  forward direction; tissue osteoclastoma cell; inhibited by Sodium dihydrogen orthophosphate; rate law Competitive inhibition; pH 5.7, 25 °C; Km(4-Methylumbelliferyl phosphate) 0.000284 M, concentration(unknown compound) 0.00025 to 0.004 M, concentration(4-Methylumbelliferyl phosphate) 0.00025 to 0.002 M, Ki(Sodium dihydrogen orthophosphate) 0.000754 M, concentration(Sodium dihydrogen orthophosphate) 0.0005 to 0.004 M, kcat 121 s^-1, kcat/Km(4-Methylumbelliferyl phosphate) 424 M^-1 s^-1
  forward direction; tissue osteoclastoma cell; inhibited by Sodium dithionite; rate law Competitive inhibition; pH 5.7, 25 °C; kcat 121 s^-1, concentration(unknown compound) 0.00025 to 0.004 M, concentration(Sodium dithionite) 0.0005 M, concentration(4-Methylumbelliferyl phosphate) 0.001 M, Km(4-Methylumbelliferyl phosphate) 0.000284 M, Ki(Sodium dithionite) 0.000171 M, kcat/Km(4-Methylumbelliferyl phosphate) 424 M^-1 s^-1
  forward direction; tissue osteoclastoma cell; inhibited by Sodium fluoride; rate law Noncompetitive inhibition; pH 5.7, 25 °C; concentration(Sodium fluoride) 0.001 M, concentration(unknown compound) 0.00025 to 0.004 M, Km(4-Methylumbelliferyl phosphate) 0.000284 M, concentration(4-Methylumbelliferyl phosphate) 0.001 M, kcat/Km(4-Methylumbelliferyl phosphate) 424 M^-1 s^-1, kcat 121 s^-1, Ki(Sodium fluoride) 0.0031 M
  forward direction; tissue osteoclastoma cell; inhibited by Sodium chloroaurate; rate law Noncompetitive inhibition; pH 5.7, 25 °C; kcat/Km(4-Methylumbelliferyl phosphate) 424 M^-1 s^-1, Ki(Sodium chloroaurate) 5.3e-07 M, kcat 121 s^-1, concentration(unknown compound) 0.00025 to 0.004 M, concentration(Sodium chloroaurate) 5e-06 M, Km(4-Methylumbelliferyl phosphate) 0.000284 M, concentration(4-Methylumbelliferyl phosphate) 0.001 M
  forward direction; tissue osteoclastoma cell; inhibited by Cupric sulfate; rate law Noncompetitive inhibition; pH 5.7, 25 °C; concentration(Cupric sulfate) 5e-06 M, concentration(4-Methylumbelliferyl phosphate) 0.001 M, kcat/Km(4-Methylumbelliferyl phosphate) 424 M^-1 s^-1, concentration(unknown compound) 0.00025 to 0.004 M, Ki(Cupric sulfate) 6.8e-06 M, kcat 121 s^-1, Km(4-Methylumbelliferyl phosphate) 0.000284 M
  forward direction; tissue osteoclastoma cell; inhibited by beta-Aminophenyl mercuric acetate; rate law Noncompetitive inhibition; pH 5.7, 25 °C; concentration(unknown compound) 0.00025 to 0.004 M, concentration(beta-Aminophenyl mercuric acetate) 2.5e-05 M, kcat/Km(4-Methylumbelliferyl phosphate) 424 M^-1 s^-1, kcat 121 s^-1, concentration(4-Methylumbelliferyl phosphate) 0.001 M, Ki(beta-Aminophenyl mercuric acetate) 0.00011 M, Km(4-Methylumbelliferyl phosphate) 0.000284 M
  forward direction; tissue osteoclastoma cell; inhibited by Zinc chloride; rate law Noncompetitive inhibition; pH 5.7, 25 °C; kcat/Km(4-Methylumbelliferyl phosphate) 424 M^-1 s^-1, concentration(4-Methylumbelliferyl phosphate) 0.001 M, concentration(unknown compound) 0.00025 to 0.004 M, kcat 121 s^-1, concentration(Zinc chloride) 0.00015 M, Km(4-Methylumbelliferyl phosphate) 0.000284 M, Ki(Zinc chloride) 6.6e-05 M
  forward direction; tissue osteoclastoma cell; inhibited by Ferrous ammonium sulphate; rate law Noncompetitive inhibition; pH 5.7, 25 °C; Km(4-Methylumbelliferyl phosphate) 0.000284 M, kcat/Km(4-Methylumbelliferyl phosphate) 424 M^-1 s^-1, concentration(4-Methylumbelliferyl phosphate) 0.001 M, concentration(Ferrous ammonium sulphate) 0.001 M, Ki(Ferrous ammonium sulphate) 0.0008 M, concentration(unknown compound) 0.00025 to 0.004 M, kcat 121 s^-1
  forward direction; tissue osteoclastoma cell; inhibited by L-Ascorbate; rate law Noncompetitive inhibition; pH 5.7, 25 °C; Km(4-Methylumbelliferyl phosphate) 0.000284 M, Ki(L-Ascorbate) 0.01021 M, concentration(L-Ascorbate) 0.02 M, concentration(unknown compound) 0.00025 to 0.004 M, kcat/Km(4-Methylumbelliferyl phosphate) 424 M^-1 s^-1, concentration(4-Methylumbelliferyl phosphate) 0.001 M, kcat 121 s^-1
Saccharomyces cerevisiae: protein-tyrosine-phosphatase (EC 3.1.3.48), CDC14 (Q00684). Source: Kinetic and Mechanistic Studies of a Cell Cycle Protein Phosphatase Cdc14 (PMID 15128740).
  forward direction; rate law Michaelis-Menten; recombinant; pH 7, 30 °C; pKa 7.8, kcat 7 ± 0.4 s^-1, Km(4-Methylumbelliferyl phosphate) 0.0021 ± 0.0002 M, kcat/Km(4-Methylumbelliferyl phosphate) 3305 ± 200 M^-1 s^-1

Reaction: H2O + 4-Methylumbelliferyl phosphate <-> Phosphate + 4-Methylumbelliferone (SABIO-RK)